# Riboflavin Metabolism (SMP0000070, PW000035)

Organism: Homo sapiens
Category: Metabolite Pathway / Metabolic

## Summary
Riboflavin (vitamin B2) is an important part of the enzyme cofactors FAD (flavin-adenine dinucleotide) and FMN (flavin mononucleotide). The name "riboflavin" actually comes from "ribose" and "flavin". Like the other B vitamins, riboflavin is needed for the breaking down and processing of ketone bodies, lipids, carbohydrates, and proteins. Riboflavin is found in many different foods, such as meats and vegetables.As the digestion process occurs, many different flavoproteins that come from food are broken down and riboflavin is reabsorbed. The reverse reaction is mediated by acid phosphatase 6. FMN can be turned into to FAD via FAD synthetase, while the reverse reaction is mediated by nucleotide pyrophosphatase. FAD and FMN are essential hydrogen carriers and are involved in over 100 redox reactions that take part in energy metabolism.

## Reactions and transport
1. Water + FAD => Flavin Mononucleotide + Adenosine monophosphate; catalyst: Ectonucleotide pyrophosphatase/phosphodiesterase family member 1 (ENPP1); in Cell Membrane
2. Flavin Mononucleotide + Adenosine triphosphate => FAD + Pyrophosphate; catalyst: FAD synthase (FLAD1); EC 2.7.7.2; in Cytoplasm
3. Flavin Mononucleotide + Water => Riboflavin + Phosphate; catalyst: Low molecular weight phosphotyrosine protein phosphatase (ACP1); in Cytoplasm
4. Riboflavin => Dimethylbenzimidazole; in Cytoplasm
5. Riboflavin + Adenosine triphosphate => Flavin Mononucleotide + Adenosine diphosphate; catalyst: Riboflavin kinase (RFK); EC 2.7.1.26; in Cytoplasm
6. 2 Hydroquinone + Oxygen => 2 Water + 2 Quinone; catalyst: Tyrosinase (TYR); EC 1.14.18.1; in Melanosome Membrane
7. Quinone + 6,7-Dimethyl-8-(1-D-ribityl)lumazine => 7-Hydroxy-6-methyl-8-ribityl lumazine + Hydroquinone; spontaneous; in Cytoplasm

## Linked pathways
Intestinal Microflora via Dimethylbenzimidazole; Intestinal Microflora via 6,7-Dimethyl-8-(1-D-ribityl)lumazine; Intestinal Microflora via Riboflavin

## Proteins
Ectonucleotide pyrophosphatase/phosphodiesterase family member 1 (ENPP1, P22413); Riboflavin kinase (RFK, Q969G6); Tyrosinase (TYR, P14679); Low molecular weight phosphotyrosine protein phosphatase (ACP1, P24666); FAD synthase (FLAD1, Q8NFF5)

## Metabolites
6,7-Dimethyl-8-(1-D-ribityl)lumazine; 7-Hydroxy-6-methyl-8-ribityl lumazine; Adenosine diphosphate; Adenosine monophosphate; Adenosine triphosphate; Dimethylbenzimidazole; FAD; Flavin Mononucleotide; Hydroquinone; Oxygen; Phosphate; Pyrophosphate; Quinone; Riboflavin; Water

## References
PMID 20858216, PMID 1642278, PMID 1903356, PMID 2823263, PMID 25344812, PMID 16186408, PMID 2211644, PMID 16643857, PMID 15498874, PMID 16710414, PMID 1939112, PMID 1627603, PMID 8586411